Source: MetaCyc pathway diagram

Processes:
1. PRPP + uracil => UMP + diphosphate
   catalysed by: YHR128W; AT3G53900 [plastid]

Pathway name: pyrimidine nucleobases salvage I

Identifier: PWY-7183
